LexA regulon
Synechocystis sp. PCC 6803, CollecTF

Regulator gene: P73722

Activated targets (1):
- MYO_115360: site AACAACACCCAGAACCTAGTAACTAGTTCGACTTACCCTCCTTTCTTCG at NC_020286.1:1677676-1677724, EMSA, Luciferase reporter assay, MALDI-TOF Mass Spectrometry, PMID 16238629
